MNXR206032: reaction in the MetaNetX namespace

Reaction: S-adenosyl-L-homocysteine (MNXM1102167) + Ne,Ne dimethyllysine (MNXM1370608) = S-adenosyl-L-methionine (MNXM1363767) + Histone N6-methyl-L-lysine (MNXM1563862)
Not balanced or not checked.
Compounds:
- S-adenosyl-L-homocysteine (MNXM1102167; chebi:57856), C14H20N6O5S, charge 0, SMILES NC1=NC=NC2=C1N=CN2[C@@H]1O[C@H](CSCC[C@H]([NH3+])C(=O)[O-])[C@@H](O)[C@H]1O
- Ne,Ne dimethyllysine (MNXM1370608; chebi:172425), C8H18N2O2, charge 0, SMILES CN(C)CCCCC(N)C(=O)O
- S-adenosyl-L-methionine (MNXM1363767; chebi:59789), C15H23N6O5S, charge 1, SMILES C[S+](CC[C@H]([NH3+])C(=O)[O-])C[C@H]1O[C@@H](N2C=NC3=C2N=CN=C3N)[C@H](O)[C@@H]1O
- Histone N6-methyl-L-lysine (MNXM1563862; vmhM:Nmelys), C8H15N3O2*2, charge 0, SMILES [*]NC(=O)[C@H](CCCCNC)NC([*])=O

The same reaction in each source database:
- VMH LYSMTF2n: S-Adenosyl-L-methionine + Histone N6-methyl-L-lysine => S-Adenosyl-L-homocysteine + Protein N6,N6-dimethyl-L-lysine
